Target: CILP
Organism: Homo sapiens
Identifier: O75339
Protein name: Cartilage intermediate layer protein 1

Regulation collected from pathway and interaction resources:
1. FOXP3 (Forkhead box protein P3) regulates transcription of CILP [HTRIdb; PMID 20554955]
2. SMAD3 (SMAD family member 3) induces transcription of CILP [ExTRI, NTNU.Curated; PMID 16413503]

Intercellular roles and location: ecm, extracellular, intracellular, secreted